Relations of Homo sapiens NDUFS7 in Comparative Toxicogenomics Database, through Pathway Commons
Pathway Commons computed the links between genes from records about chemicals. Many just mean that two genes share a chemical or a treatment in the cited papers.

NDUFS7 has its state changed by AQP7 [PMID 11972053, 32406909]; AQP9 [PMID 11972053, 19341753, 32406909]; AS3MT [PMID 28537708, 32406909]; CTSL [PMID 23968587, 32406909]; GSTO1 [PMID 16930657, 32406909]; PNP [PMID 12928150, 19248796, 32406909]; SLCO1B1 [PMID 16479312, 32406909].
NDUFS7 is affected by Bisphenol B [PMID 34186270]; N-acetyl-L-cysteine [PMID 19523936]; aflatoxin B1 [PMID 30157460]; aristolochic acid A [PMID 33212167]; arsenite(3-) [PMID 32406909]; bisphenol A [PMID 31601247, 34186270]; bisphenol F [PMID 34186270]; cadmium atom [PMID 24376830]; coenzyme Q10 [PMID 19523936]; cyclosporin A [PMID 20106945]; deoxynivalenol [PMID 33890134]; isotretinoin [PMID 20436886]; ivermectin [PMID 32959892]; malathion [PMID 37047231]; methyl methanesulfonate [PMID 23649840]; niclosamide [PMID 22576131]; ochratoxin A [PMID 17316727]; perfluorooctanoic acid [PMID 26879310]; tert-butyl hydroperoxide [PMID 15336504]; tunicamycin [PMID 29453283]; valproic acid [PMID 25979313].
NDUFS7 is in a complex with G3BP1.